Relationship between D3R with LID
Dopamine D3 receptor: a neglected participant in Parkinson Disease pathogenesis and treatment?. Pengfei Yang, et al. Ageing Res Rev. ;57:100994-100994. PMC6939386, Fig 4

Left penal: D3R exacerbates D1R hypersensitivity and leads to LID. D3R enhances the expression of D1R in the surface of neurons, increases the affinity of DA to D1R, and activates the downstream signal pathway of D1R, finally induces the oversensitivity of D1R, which leads to LID. Right panel: D3R inhibition relieves LID, but shows no effect on alleviating PD symptoms. D3R inhibition lead to the lack of D1R in the surface of neurons and the decreased affinity of DA on D1R, which induces damaged alleviation of DA agonists in PD symptoms. Dopamine (DA); cyclic adenosine monophosphate (cAMP); protein kinase A (PKA); γ -aminobutyric acid (GABA); L-DOPA induced dyskinesias (LID).

Text mining of the figure suggests these Homo sapiens genes: PRKACG, PRKAR1A, PRKAR2A, PRKAR2B, PRKACA, PRKACB, PRKAR1B
